C8x-C8y:*-C1a:C8y+C8y-C8y+C8y
KEGG reaction class RC01662 (atom-type changes at the reaction centre, the different atoms and the matched atoms)

[Substrate-product pairs]
* beta-Tocotrienol / delta-Tocotrienol
* 6-Methylpretetramide / Pretetramid
* alpha-Tocopherol / beta-Tocopherol
* 2-Methyl-6-phytylquinol / 2,3-Dimethyl-5-phytylquinol
* Menaquinol / Demethylmenaquinol
* 6-Geranylgeranyl-2-methylbenzene-1,4-diol / 6-Geranylgeranyl-2,3-dimethylbenzene-1,4-diol
* 2-Methoxy-6-all-trans-polyprenyl-1,4-benzoquinol / 5-Methoxy-2-methyl-3-(all-trans-polyprenyl)benzene-1,4-diol
* delta-Tocopherol / beta-Tocopherol
* Novobiocic acid / 8-Demethylnovobiocic acid
* Cobalt-sirohydrochlorin / Cobalt-factor III
* Plastoquinol-9 / 2-Methyl-6-solanyl-1,4-benzoquinol
* alpha-Tocotrienol / gamma-Tocotrienol
* Phylloquinol / Demethylphylloquinol
* Premithramycin A3' / Premithramycin A3
* Bacteriochlorophyllide d / Bacteriochlorophyllide c
* alpha-Tocopherol / gamma-Tocopherol

[Reactions]
* S-Adenosyl-L-methionine + delta-Tocotrienol <=> S-Adenosyl-L-homocysteine + beta-Tocotrienol (R10492)
* S-Adenosyl-L-methionine + Pretetramid <=> S-Adenosyl-L-homocysteine + 6-Methylpretetramide (R09189)
* beta-Tocopherol <=> alpha-Tocopherol (R07508)
* 2-Methyl-6-phytylquinol + S-Adenosyl-L-methionine <=> 2,3-Dimethyl-5-phytylquinol + S-Adenosyl-L-homocysteine (R07501)
* Demethylmenaquinol + S-Adenosyl-L-methionine <=> Menaquinol + S-Adenosyl-L-homocysteine (R09736)
* S-Adenosyl-L-methionine + 6-Geranylgeranyl-2-methylbenzene-1,4-diol <=> S-Adenosyl-L-homocysteine + 6-Geranylgeranyl-2,3-dimethylbenzene-1,4-diol (R10710)
* S-Adenosyl-L-methionine + 2-Methoxy-6-all-trans-polyprenyl-1,4-benzoquinol <=> S-Adenosyl-L-homocysteine + 5-Methoxy-2-methyl-3-(all-trans-polyprenyl)benzene-1,4-diol (R09737)
* delta-Tocopherol + S-Adenosyl-L-methionine <=> beta-Tocopherol + S-Adenosyl-L-homocysteine (R07504)
* S-Adenosyl-L-methionine + 8-Demethylnovobiocic acid <=> S-Adenosyl-L-homocysteine + Novobiocic acid (R10454)
* Cobalt-sirohydrochlorin + S-Adenosyl-L-methionine <=> Cobalt-factor III + S-Adenosyl-L-homocysteine (R05808)
* S-Adenosyl-L-methionine + 2-Methyl-6-solanyl-1,4-benzoquinol <=> S-Adenosyl-L-homocysteine + Plastoquinol-9 (R10709)
* S-Adenosyl-L-methionine + gamma-Tocotrienol <=> S-Adenosyl-L-homocysteine + alpha-Tocotrienol (R10491)
* Demethylphylloquinol + S-Adenosyl-L-methionine <=> Phylloquinol + S-Adenosyl-L-homocysteine (R04994)
* Premithramycin A3' + S-Adenosyl-L-methionine <=> Premithramycin A3 + S-Adenosyl-L-homocysteine (R06719)
* Bacteriochlorophyllide d + S-Adenosyl-L-methionine <=> Bacteriochlorophyllide c + S-Adenosyl-L-homocysteine (R09063)
* S-Adenosyl-L-methionine + gamma-Tocopherol <=> S-Adenosyl-L-homocysteine + alpha-Tocopherol (R07236)

[Pathways]
* Ubiquinone and other terpenoid-quinone biosynthesis (rn00130)
* Tetracycline biosynthesis (rn00253)
* Novobiocin biosynthesis (rn00401)
* Porphyrin metabolism (rn00860)
* Biosynthesis of type II polyketide products (rn01057)
* Metabolic pathways (rn01100)
* Biosynthesis of secondary metabolites (rn01110)
* Biosynthesis of cofactors (rn01240)

[Orthologs]
* demethylmenaquinone methyltransferase / 2-methoxy-6-polyprenyl-1,4-benzoquinol methylase [EC:2.1.1.163 2.1.1.201] (K03183)
* precorrin-2/cobalt-factor-2 C20-methyltransferase [EC:2.1.1.130 2.1.1.151] (K03394)
* tocopherol O-methyltransferase [EC:2.1.1.95] (K05928)
* 2-methoxy-6-polyprenyl-1,4-benzoquinol methylase [EC:2.1.1.201] (K06127)
* MPBQ/MSBQ methyltransferase [EC:2.1.1.295] (K12502)
* 8-demethylnovobiocic acid C8-methyltransferase [EC:2.1.1.284] (K12705)
* precorrin-2 C20-methyltransferase / precorrin-3B C17-methyltransferase [EC:2.1.1.130 2.1.1.131] (K13540)
* bacteriochlorophyllide d C-20 methyltransferase [EC:2.1.1.333] (K13604)
* C-methyltransferase [EC:2.1.1.-] (K14251)
* C-methyltransferase [EC:2.1.1.-] (K15963)
* MPBQ/MSBQ methyltransferase [EC:2.1.1.295] (K18534)
* demethylphylloquinol methyltransferase [EC:2.1.1.329] (K23095)
